Organism: Staphylococcus aureus (strain MSSA476)

Member: Thymidylate synthase, gene thyA (SAS1370), UniProt Q6G9D4, EC 2.1.1.45
  dUMP + (6R)-5,10-methylene-5,6,7,8-tetrahydrofolate = 7,8-dihydrofolate + dTMP [RHEA:12104]
  Location: Cytoplasm
  Function: Catalyzes the reductive methylation of 2'-deoxyuridine-5'-monophosphate (dUMP) to 2'-deoxythymidine-5'-monophosphate (dTMP) while utilizing 5,10-methylenetetrahydrofolate (mTHF) as the methyl donor and reductant in the reaction, yielding dihydrofolate (DHF) as a by-product. This enzymatic reaction provides an intracellular de novo source of dTMP, an essential precursor for DNA biosynthesis.
  Evidence for the pathway: by sequence model

Pathway: dTTP biosynthesis (pyrimidine metabolism) in Staphylococcus aureus (strain MSSA476).
